# FGD4
Organism: Homo sapiens
Identifier: Q96M96
Protein name: FYVE, RhoGEF and PH domain-containing protein 4

Regulation collected from pathway and interaction resources:
1. AR (Androgen receptor) regulates transcription of FGD4 [HTRIdb; PMID 20610535]
2. FOXP3 (Forkhead box protein P3) regulates transcription of FGD4 [HTRIdb; PMID 20554955]
3. Small molecules without a cited paper, each acts on FGD4: 36314 [CancerDrugsDB]

Intercellular roles and location: intracellular